# CIII assembly factors

Organism: Homo sapiens
Source: MitoCarta3.0 (Rath et al. 2021, PMID:33174596)

Members (6):
- BCS1L (BCS1 ubiquinol-cytochrome c reductase complex chaperone): (inner membrane)
- LYRM7 (LYR motif containing 7): (matrix)
- TTC19 (tetratricopeptide repeat domain 19): (inner membrane)
- UQCC1 (ubiquinol-cytochrome c reductase complex assembly factor 1): (inner membrane)
- UQCC2 (ubiquinol-cytochrome c reductase complex assembly factor 2): (inner membrane)
- UQCC3 (ubiquinol-cytochrome c reductase complex assembly factor 3): (inner membrane)

Parent terms: is a Complex III
